kinB-kapB
Bacillus subtilis 168, DBTBS 4.1

Genes
Genes Synonyms Direction Genome position Function COG ID
kinB
+ 3230067..3231353 COG0642T
kapB
+ 3231399..3231785

kapB-STA  

Operon evidence: Genome analysis
Reference: Trach KA & Hoch JA (1993)

Promoters

Binding factor Regulation Location Absolute position Binding seq.(cis-element) Experimental evidence
AbrB Negative -34:-6 3230005..3230033 TTTTACTTCTAATATTTAGTGTTATAATA Strauch MA, et al. (1995): FT
SigA Promoter -37:+7 3230002..3230045 ATATTTTACTTCTAATATTTAGTGTTATAATAGATTCATATTTT Trach KA & Hoch JA (1993): PE

Terminator

Terminator sequence Absolute position Position from stop codon Free energy [kcal/mol] Downstream of
CATAACCCAGTCTGACAAAAGATTGGGTTTTTTACGTCGCGC
     >>>>>>>>      <<<<<<<<
3231786..3231807
1..22
-13.0
kapB
